Organism: Homo sapiens

Regulation collected from pathway and interaction resources:
Signalling regulators without a cited paper, each activates [this gene product]: CLK2, STK17A [Wang]

Intercellular roles and location: intracellular

Target: EBF4
Identifier: Q9BQW3
Protein name: Transcription factor COE4